A compound

Properties:
Formula: C18H41N7. (C2H4O2)3
Exact mass: 535.4057
Mol weight: 535.72

Classification:
Pesticides > Pesticides > Fungicides > Aliphatic nitrogen fungicides

The compound described above: Iminoctadine acetate
KEGG compound C18568

Cross-references:
CAS: 57520-17-9
PubChem: 124489242
ChEBI: 81837
